JWS Online model middleton1


The SBML for this model was obtained from the BioModels database (BioModels ID: BIOMD0000000422) Biomodels notes: This model corresponds to the full model that is described in the reference publication. The model parameter corresponds to wild-type and reproduces Figure 4C wild-type with R=1. The simulation runs for 500 time units (minutes) to allow the system to approach its steady state, then adds exogenous hormone for 120 time units, before removing the exogenous hormone until a total time of 800. So, the total run time is 800 minutes, having exogenous hormone between time points 500 and 620 (120 mins). In the paper, time is shifted so that t=0 corresponds to the addition of hormone, i.e. 500mins. The plot here show the time-course simulation between 500 mins(t=0 in the paper) and 800 mins (t=300 in the paper). The y-axis scale in the paper is in nM, whereas in the model it is in ?M. The plot date were obtained by simulating the model using Copasi v4.8 (Build 35). The plot was generated using Gnuplot. JWS Online curation: This model was curated by reproducing the figures as described in the BioModels Notes. No additional changes were made.

Mathematical modeling elucidates the role of transcriptional feedback in gibberellin signaling.

  • Alistair M Middleton
  • Susana Úbeda-Tomás
  • Jayne Griffiths
  • Tara Holman
  • Peter Hedden
  • Stephen G Thomas
  • Andrew L Phillips
  • Michael J Holdsworth
  • Malcolm J Bennett
  • John R King
  • Markus R Owen
Proc. Natl. Acad. Sci. U.S.A. 2012; 109 (19): 7571-7576
Abstract
The hormone gibberellin (GA) is a key regulator of plant growth. Many of the components of the gibberellin signal transduction [e.g., GIBBERELLIN INSENSITIVE DWARF 1 (GID1) and DELLA], biosynthesis [e.g., GA 20-oxidase (GA20ox) and GA3ox], and deactivation pathways have been identified. Gibberellin binds its receptor, GID1, to form a complex that mediates the degradation of DELLA proteins. In this way, gibberellin relieves DELLA-dependent growth repression. However, gibberellin regulates expression of GID1, GA20ox, and GA3ox, and there is also evidence that it regulates DELLA expression. In this paper, we use integrated mathematical modeling and experiments to understand how these feedback loops interact to control gibberellin signaling. Model simulations are in good agreement with in vitro data on the signal transduction and biosynthesis pathways and in vivo data on the expression levels of gibberellin-responsive genes. We find that GA-GID1 interactions are characterized by two timescales (because of a lid on GID1 that can open and close slowly relative to GA-GID1 binding and dissociation). Furthermore, the model accurately predicts the response to exogenous gibberellin after a number of chemical and genetic perturbations. Finally, we investigate the role of the various feedback loops in gibberellin signaling. We find that regulation of GA20ox transcription plays a significant role in both modulating the level of endogenous gibberellin and generating overshoots after the removal of exogenous gibberellin. Moreover, although the contribution of other individual feedback loops seems relatively small, GID1 and DELLA transcriptional regulation acts synergistically with GA20ox feedback.

1.0 mole
1.0 litre
1.0 metre^(2.0)
1.0 metre
1.0 second
Compartments (id, dimensions, size)
default 3.0 1.0 volume
Species (id, initial quantity, compartment)
s1 GA4 0.01 default
s11 ga20ox_source 0.0 default
s15 gid_source 0.0 default
s16 DELLA 0.01 default
s2 GID 0.01 default
s22 DELLA_U 0.01 default
s23 GA12 0.01 default
s24 GA15 0.01 default
s25 GA24 0.01 default
s26 GA9 0.01 default
s27 GA20ox 0.01 default
s28 GA3ox 0.01 default
s29 GA9-GA3ox 0.01 default
s3 GA12_source 0.0 default
s30 GA24-GA20ox 0.01 default
s31 GA15-GA20ox 0.01 default
s32 GA12-GA20ox 0.01 default
s33 GID_source 0.0 default
s34 della_source 0.0 default
s35 ga3ox_source 0.0 default
s36 GA4-GID-DELLA2 0.01 default
s39 ga20ox 0.01 default
s40 della 0.01 default
s41 ga3ox 0.01 default
s42 gid 0.01 default
s45 GA4-GID-DELLA1 0.01 default
s5 GA3ox_source 0.0 default
s6 GA20ox_source 0.0 default
s62 GA4-GID-closed 0.01 default
s65 GA4-GID 0.01 default
s66 GA4_source 0.0 default
s67 sa5_degraded 0.0 default
s68 sa6_degraded 0.0 default
s69 sa7_degraded 0.0 default
s7 DELLA_source 0.0 default
s70 sa8_degraded 0.0 default
s71 sa1_degraded 0.0 default

Reactions (id, equation, then rate law)
re1 GA4-GID association s1 + s2 > s65

la * s1 * s2
re10 GA15-GA20ox association s24 + s27 > s31

ka15 * s24 * s27
re11 GA15.GA20ox dissociation s31 > s24 + s27

kd15 * s31
re12 GA24 production s31 > s27 + s25

km15 * s31
re13 GA24-GA20ox association s25 + s27 > s30

ka24 * s25 * s27
re14 GA24.GA20ox dissociation s30 > s25 + s27

kd24 * s30
re15 GA9 production s30 > s27 + s26

km24 * s30
re16 GA9-GA3ox association s26 + s28 > s29

ka9 * s26 * s28
re17 GA9.GA3ox dissociation s29 > s26 + s28

kd9 * s29
re18 GA4 production s29 > s28 + s1

km9 * s29
re19 GA4.GID lid closing s65 > s62

q * s65
re2 GA4.GID dissociation s65 > s2 + s1

ld * s65
re20 GA4.GID-Closed lid opening s62 > s65

p * s62
re21 della translation s7 > s16

deltaDELLA * s40
re22 ga20ox translation s6 > s27

deltaGA20ox * s39
re23 ga3ox translation s5 > s28

deltaGA3ox * s41
re24 gid translation s33 > s2

deltaGID * s42
re27 ga20ox transcription (activated by DELLA) s11 > s39

muGA20ox * s16 / (s16 + thetaGA20ox)
re28 gid transcription (activated by DELLA) s15 > s42

muGID * s16 / (s16 + thetaGID)
re29 della transcription (repressed by DELLA) s34 > s40

muDELLA * thetaDELLA / (s16 + thetaDELLA)
re3 GA4.GID-DELLA1 association s62 + s16 > s45

ua1 * s62 * s16
re30 ga3ox transcription (activated by DELLA) s35 > s41

muGA3ox * s16 / (s16 + thetaGA3ox)
re31 della decay s40 > s34

muDELLA * s40
re32 gid decay s42 > s15

muGID * s42
re33 ga20ox decay s39 > s11

muGA20ox * s39
re34 ga3ox decay s41 > s35

muGA3ox * s41
re35 GA20ox decay s27 > s6

gammaGA20ox * s27
re37 GID decay s2 > s33

gammaGID * s2
re38 GA3ox decay s28 > s5

gammaGA3ox * s28
re39 GA4.GID-DELLA2 association s62 + s16 > s36

ua2 * s62 * s16
re4 GA4.GID.DELLA1 dissociation s45 > s62 + s16

ud1 * s45
re40 GA4.GID.DELLA2 dissociation s36 > s62 + s16

ud2 * s36
re41 GA4 supply s66 > s1

Pmem * A1 * omegaGA4
re42 degradation of GA12 s23 > s67

muGA * s23
re43 degradation of GA15 s24 > s68

muGA * s24
re44 degradation of GA24 s25 > s69

muGA * s25
re45 degradation of GA9 s26 > s70

muGA * s26
re46 degradation of GA4 s1 > s71

(muGA + Pmem * B1) * s1
re5 DELLA ubiquitination s45 > s62 + s22

um * s45
re6 GA12 supply s3 > s23

omegaGA12
re7 GA12-GA20ox association s23 + s27 > s32

ka12 * s23 * s27
re8 GA12.GA20ox dissociation s32 > s23 + s27

kd12 * s32
re9 GA15 production s32 > s27 + s24

km12 * s32

Global parameters

Id Value
Pmem 2.66664 substance
R 1.0 substance
appliedGA4 2.0 substance
muDELLA 0.070794578438414 substance
muGA 0.290804218727464 substance
muGA20ox 0.047770755070625 substance
muGA3ox 0.102600014140148 substance
muGID 0.045708818961487 substance
omegaGA12 <assignment rule> substance
omegaGA12ga13 0.006602803853512 substance
omegaGA4 0.0 substance
tGA4off 620.0 substance
tGA4on 500.0 substance

Local parameters

Id Value Reaction
la 1.35 substance re1 (GA4-GID association)
ld 2.84315148627376 substance re2 (GA4.GID dissociation)
ua1 10.0 substance re3 (GA4.GID-DELLA1 association)
ud1 0.133045441797809 substance re4 (GA4.GID.DELLA1 dissociation)
um 6.92208879449283 substance re5 (DELLA ubiquitination)
ka12 2904.11853677638 substance re7 (GA12-GA20ox association)
kd12 2.67298621993027 substance re8 (GA12.GA20ox dissociation)
km12 198.80427707769 substance re9 (GA15 production)
ka15 2073.22402517968 substance re10 (GA15-GA20ox association)
kd15 0.008827838388125 substance re11 (GA15.GA20ox dissociation)
km15 763.777072066507 substance re12 (GA24 production)
ka24 3099.18915892587 substance re13 (GA24-GA20ox association)
kd24 0.01588492846351 substance re14 (GA24.GA20ox dissociation)
km24 2.58846077319221 substance re15 (GA9 production)
ka9 2073.22402517968 substance re16 (GA9-GA3ox association)
kd9 0.008827838388125 substance re17 (GA9.GA3ox dissociation)
km9 763.777072066507 substance re18 (GA4 production)
q 0.025118864315096 substance re19 (GA4.GID lid closing)
p 0.077624711662869 substance re20 (GA4.GID-Closed lid opening)
deltaDELLA 0.000527749140286577 substance re21 (della translation)
deltaGA20ox 0.192990314378105 substance re22 (ga20ox translation)
deltaGA3ox 0.019299031437811 substance re23 (ga3ox translation)
deltaGID 19.2990314378105 substance re24 (gid translation)
thetaGA20ox 0.6383 substance re27 (ga20ox transcription (activated by DELLA))
thetaGID 0.00055995 substance re28 (gid transcription (activated by DELLA))
thetaDELLA 0.01 substance re29 (della transcription (repressed by DELLA))
thetaGA3ox 0.0082 substance re30 (ga3ox transcription (activated by DELLA))
gammaGA20ox 3.514 substance re35 (GA20ox decay)
gammaGID 3.514 substance re37 (GID decay)
gammaGA3ox 3.514 substance re38 (GA3ox decay)
ua2 316.2278 substance re39 (GA4.GID-DELLA2 association)
ud2 2.8184 substance re40 (GA4.GID.DELLA2 dissociation)
A1 0.0307 substance re41 (GA4 supply)
B1 0.00039795 substance re46 (degradation of GA4)

Assignment rules

omegaGA12 = R * omegaGA12ga13

Rate rules

Algebraic rules

Trigger Assignments
gt(time, tGA4on) omegaGA4 = appliedGA4
gt(time, tGA4off) omegaGA4 = 0